Oxidative phosphorylation, decreased leads to Decrease, Adenosine triphosphate pool
Key event relationship 2095, AOP-Wiki
Upstream event: Oxidative phosphorylation, decreased
Downstream event: Decrease, Adenosine triphosphate pool

Part of:
- Excessive reactive oxygen species production leading to mortality (2) (AOP 328)